Pathway figure: Genes on the MAA biosynthetic pathway in C
Paper: Mycosporine-like amino acid and aromatic amino acid transcriptome response to UV and far-red light in the cyanobacterium Chlorogloeopsis fritschii PCC 6912. Carole A. Llewellyn, et al. Sci Rep. 2020;10:20638. PMC7693272, F3

Caption: Regulation of genes on the MAA biosynthetic pathway in C. fritschii PCC 6912 under UV-B and FR light. Blue and red/pink represents significant log2 fold change for UV-B light exposure and FR light exposure respectively (− 1.3 > log2 fold > 1.3 and p adj < 0.05). Right and left of mid-line denotes upregulation and downregulation respectively. (A) Early common biosynthetic shikimate pathway to both MAAs and AAAs. Pathway from E4P and PEP to 3-dehydroquinate showing regulation under UV. E4P = D-erythrose 4-phosphate and PEP = phosphenolpyruvate; both intermediates in glycolysis and the pentose phosphate pathway. DAHP = 3-deoy-D-arabino-heptulosonate 7-phosphate. 3-DHQ = 3-dehydroquinate. (B) Pathway to MAAs via DDGS with change in regulation of the four mys gene cluster (WP_016876762—WP_016876765) under FR and UV. DHQS: 3-dehydroquinate synthase, DDGS: demethyl 4-deoxygadusol synthase, mysA; O-MT: caffeoyl-CoA O-methyltransferase, O-methyltransferase, mysB; ATP grasp, predicted ATP-dependent carboxylase. ATP-grasp ligase superfamily forming mycosporine-glycine, mysC (has no EC number); NRPS non-ribosomal peptide synthase—Amino acid adenylation domain, mysE. The branch point to AAAs from 3-DHQ is also shown.
